EC 2.7.7.89: [glutamine synthetase]-adenylyl-L-tyrosine phosphorylase

Reaction catalysed:
- [glutamine synthetase]-O(4)-(5'-adenylyl)-L-tyrosine + phosphate = [glutamine synthetase]-L-tyrosine + ADP
Comments:
- This bacterial enzyme removes an adenylyl group from a modified tyrosine residue of EC 6.3.1.2.
- The enzyme is bifunctional, and also performs the adenylation of this residue (cf. EC 2.7.7.42).
- The two activities are present on separate domains.
- Formerly EC 3.1.4.15.
Class: Transferases (EC 2.-.-.-) > Transferring phosphorus-containing groups (EC 2.7.-.-) > Nucleotidyltransferases (EC 2.7.7.-)
Rhea reactions: [glutamine synthetase]-O(4)-(5'-adenylyl)-L-tyrosine + phosphate = [glutamine synthetase]-L-tyrosine + ADP (RHEA:43716)
Cofactors recorded on its proteins: Mg(2+) (136)

Swiss-Prot proteins (136 in 136 organisms):
- Acinetobacter baylyi (strain ATCC 33305 / BD413 / ADP1): glnE (Q6FEI9)
- Agrobacterium fabrum (strain C58 / ATCC 33970) (Agrobacterium tumefaciens (strain C58)): glnE (Q8UGQ4)
- Alteromonas mediterranea (strain DSM 17117 / CIP 110805 / LMG 28347 / Deep ecotype): glnE (B4RTA0)
- Aromatoleum aromaticum (strain DSM 19018 / LMG 30748 / EbN1) (Azoarcus sp. (strain EbN1)): glnE (Q5P7S1)
- Bartonella henselae (strain ATCC 49882 / DSM 28221 / CCUG 30454 / Houston 1) (Rochalimaea henselae): glnE (Q6G488)
- Bartonella quintana (strain Toulouse) (Rochalimaea quintana): glnE (Q6G0B0)
- Bifidobacterium longum (strain DJO10A): glnE (B3DS62)
- Bifidobacterium longum (strain NCC 2705): glnE (Q8G654)
- Bifidobacterium longum subsp. infantis (strain ATCC 15697 / DSM 20088 / JCM 1222 / NCTC 11817 / S12): glnE (B7GRV5)
- Bordetella bronchiseptica (strain ATCC BAA-588 / NCTC 13252 / RB50) (Alcaligenes bronchisepticus): glnE (Q7WHH4)
- Bordetella parapertussis (strain 12822 / ATCC BAA-587 / NCTC 13253): glnE (Q7W993)
- Bordetella pertussis (strain Tohama I / ATCC BAA-589 / NCTC 13251): glnE (Q7VYQ0)
- Bradyrhizobium diazoefficiens (strain JCM 10833 / BCRC 13528 / IAM 13628 / NBRC 14792 / USDA 110): glnE (Q89QJ5)
- Bradyrhizobium sp. (strain BTAi1 / ATCC BAA-1182): glnE (A5EGB0)
- Bradyrhizobium sp. (strain ORS 278): glnE (A4YRN0)
- Brucella melitensis biotype 1 (strain ATCC 23456 / CCUG 17765 / NCTC 10094 / 16M): glnE (Q8YG35)
- Brucella suis biovar 1 (strain 1330): glnE (Q8G1U0)
- Burkholderia mallei (strain ATCC 23344): glnE (Q62HC7)
- Burkholderia pseudomallei (strain K96243): glnE (Q63R39)
- Caulobacter vibrioides (strain ATCC 19089 / CIP 103742 / CB 15) (Caulobacter crescentus): glnE (Q9A4S7)
- Chromobacterium violaceum (strain ATCC 12472 / DSM 30191 / JCM 1249 / CCUG 213 / NBRC 12614 / NCIMB 9131 / NCTC 9757 / MK): glnE (Q7NW95)
- Citrobacter koseri (strain ATCC BAA-895 / CDC 4225-83 / SGSC4696): glnE (A8APT2)
- Corynebacterium diphtheriae (strain ATCC 700971 / NCTC 13129 / Biotype gravis): glnE (Q6NG61)
- Corynebacterium efficiens (strain DSM 44549 / YS-314 / AJ 12310 / JCM 11189 / NBRC 100395): glnE (Q8FNL8)
- Corynebacterium glutamicum (strain ATCC 13032 / DSM 20300 / JCM 1318 / BCRC 11384 / CCUG 27702 / LMG 3730 / NBRC 12168 / NCIMB 10025 / NRRL B-2784 / 534): glnE (Q79VE2)
- Cutibacterium acnes (strain DSM 16379 / KPA171202) (Propionibacterium acnes): glnE (Q6A9Z4)
- Escherichia coli (strain ATCC 8739 / DSM 1576 / NBRC 3972 / NCIMB 8545 / WDCM 00012 / Crooks): glnE (B1IRR3)
- Escherichia coli (strain K12 / DH10B): glnE (B1XG58)
- Escherichia coli (strain K12 / MC4100 / BW2952): glnE (C4ZQX0)
- Escherichia coli (strain K12): glnE (P30870)
- Escherichia coli (strain SE11): glnE (B6I424)
- Escherichia coli (strain SMS-3-5 / SECEC): glnE (B1LF44)
- Escherichia coli O127:H6 (strain E2348/69 / EPEC): glnE (B7UIW1)
- Escherichia coli O157:H7: glnE (Q8XBM3)
- Escherichia coli O157:H7 (strain EC4115 / EHEC): glnE (B5YR92)
- Escherichia coli O17:K52:H18 (strain UMN026 / ExPEC): glnE (B7ND41)
- Escherichia coli O45:K1 (strain S88 / ExPEC): glnE (B7MAC9)
- Escherichia coli O6:H1 (strain CFT073 / ATCC 700928 / UPEC): glnE (Q8FDH4)
- Escherichia coli O7:K1 (strain IAI39 / ExPEC): glnE (B7NJR6)
- Escherichia coli O8 (strain IAI1): glnE (B7LZK2)
- Escherichia coli O81 (strain ED1a): glnE (B7N0K2)
- Escherichia coli O9:H4 (strain HS): glnE (A8A4K7)
- Escherichia fergusonii (strain ATCC 35469 / DSM 13698 / CCUG 18766 / IAM 14443 / JCM 21226 / LMG 7866 / NBRC 102419 / NCTC 12128 / CDC 0568-73): glnE (B7LQD0)
- Haemophilus ducreyi (strain 35000HP / ATCC 700724): glnE (Q7VKZ4)
- Haemophilus influenzae (strain ATCC 51907 / DSM 11121 / KW20 / Rd): glnE (P44419)
- Hahella chejuensis (strain KCTC 2396): glnE (Q2SN48)
- Idiomarina loihiensis (strain ATCC BAA-735 / DSM 15497 / L2-TR): glnE (Q5QY18)
- Klebsiella pneumoniae subsp. pneumoniae (strain ATCC 700721 / MGH 78578): glnE (A6TE32)
- Klebsiella variicola (strain 342) (Klebsiella pneumoniae): glnE (B5XU39)
- Leifsonia xyli subsp. xyli (strain CTCB07): glnE (Q6AFH2)
- Mannheimia haemolytica (Pasteurella haemolytica): glnE (Q9FD13)
- Mannheimia succiniciproducens (strain KCTC 0769BP / MBEL55E): glnE (Q65T25)
- Mesorhizobium japonicum (strain LMG 29417 / CECT 9101 / MAFF 303099) (Mesorhizobium loti (strain MAFF 303099)): glnE (Q985F6)
- Methylococcus capsulatus (strain ATCC 33009 / NCIMB 11132 / Bath): glnE (Q605D9)
- Mycobacterium avium (strain 104): glnE (A0QEW1)
- Mycobacterium bovis (strain ATCC BAA-935 / AF2122/97): glnE (P69941)
- Mycobacterium leprae (strain TN): glnE (Q9CBT4)
- Mycobacterium marinum (strain ATCC BAA-535 / M): glnE (B2HHM1)
- Mycobacterium tuberculosis (strain ATCC 25618 / H37Rv): glnE (P9WN27)
- Mycobacterium tuberculosis (strain CDC 1551 / Oshkosh): glnE (P9WN26)
- Mycobacterium ulcerans (strain Agy99): glnE (A0PNH1)
- Mycolicibacterium paratuberculosis (strain ATCC BAA-968 / K-10) (Mycobacterium paratuberculosis): glnE (Q73YJ1)
- Mycolicibacterium smegmatis (strain ATCC 700084 / mc(2)155) (Mycobacterium smegmatis): glnE (A0R082)
- Neisseria meningitidis serogroup A / serotype 4A (strain DSM 15465 / Z2491): glnE (Q9JX72)
- Neisseria meningitidis serogroup B (strain ATCC BAA-335 / MC58): glnE (Q9K1D5)
- Nitrosococcus oceani (strain ATCC 19707 / BCRC 17464 / JCM 30415 / NCIMB 11848 / C-107): glnE (Q3JES8)
- Nitrosomonas europaea (strain ATCC 19718 / CIP 103999 / KCTC 2705 / NBRC 14298): glnE (Q81ZZ7)
- Nitrosomonas eutropha (strain DSM 101675 / C91 / Nm57): glnE (Q0AGL4)
- Nocardia farcinica (strain IFM 10152): glnE (Q5YZ84)
- Pasteurella multocida (strain Pm70): glnE (Q9CNQ2)
- Pectobacterium atrosepticum (strain SCRI 1043 / ATCC BAA-672) (Erwinia carotovora subsp. atroseptica): glnE (Q6D163)
- Photobacterium profundum (strain SS9): glnE (Q6LUZ6)
- Photorhabdus laumondii subsp. laumondii (strain DSM 15139 / CIP 105565 / TT01) (Photorhabdus luminescens subsp. laumondii): glnE (Q7N0C2)
- Proteus mirabilis (strain HI4320): glnE (B4EW47)
- Pseudomonas aeruginosa (strain ATCC 15692 / DSM 22644 / CIP 104116 / JCM 14847 / LMG 12228 / 1C / PRS 101 / PAO1): glnE (Q9HUF4)
- Pseudomonas putida (strain ATCC 47054 / DSM 6125 / CFBP 8728 / NCIMB 11950 / KT2440): glnE (Q88QZ4)
- Pseudomonas syringae pv. tomato (strain ATCC BAA-871 / DC3000): glnE (Q87VD5)
- Psychromonas ingrahamii (strain DSM 17664 / CCUG 51855 / 37): glnE (A1SRE0)
- Ralstonia nicotianae (strain ATCC BAA-1114 / GMI1000) (Ralstonia solanacearum): glnE (Q8XW19)
- Rhizobium meliloti (strain 1021) (Ensifer meliloti) (Sinorhizobium meliloti): glnE (Q92R86)
- Rhodopseudomonas palustris (strain ATCC BAA-98 / CGA009): glnE (Q6N8H0)
- Rhodopseudomonas palustris (strain BisB5): glnE (Q139J0)
- Rhodopseudomonas palustris (strain HaA2): glnE (Q2IUH4)
- Rhodopseudomonas palustris (strain TIE-1): glnE (B3QBR5)
- Salmonella agona (strain SL483): glnE (B5F697)
- Salmonella arizonae (strain ATCC BAA-731 / CDC346-86 / RSK2980): glnE (A9MPW2)
- Salmonella choleraesuis (strain SC-B67): glnE (Q57JQ8)
- Salmonella dublin (strain CT_02021853): glnE (B5FHT6)
- Salmonella enteritidis PT4 (strain P125109): glnE (B5QZ37)
- Salmonella gallinarum (strain 287/91 / NCTC 13346): glnE (B5REF9)
- Salmonella heidelberg (strain SL476): glnE (B4TI52)
- Salmonella newport (strain SL254): glnE (B4T671)
- Salmonella paratyphi A (strain AKU_12601): glnE (B5BG12)
- Salmonella paratyphi A (strain ATCC 9150 / SARB42): glnE (Q5PC85)
- Salmonella paratyphi B (strain ATCC BAA-1250 / SPB7): glnE (A9N5X9)
- Salmonella paratyphi C (strain RKS4594): glnE (C0PYX4)
- Salmonella schwarzengrund (strain CVM19633): glnE (B4TVT5)
- Salmonella typhi: glnE (Q8Z3N1)
- Salmonella typhimurium (strain LT2 / SGSC1412 / ATCC 700720): glnE (Q8ZLY6)
- Serratia proteamaculans (strain 568): glnE (A8GJU4)
- Shewanella amazonensis (strain ATCC BAA-1098 / SB2B): glnE (A1S909)
- Shewanella frigidimarina (strain NCIMB 400): glnE (Q07Y17)
- Shewanella loihica (strain ATCC BAA-1088 / PV-4): glnE (A3QAK2)
- Shewanella oneidensis (strain ATCC 700550 / JCM 31522 / CIP 106686 / LMG 19005 / NCIMB 14063 / MR-1): glnE (Q8EAY1)
- Shewanella sediminis (strain HAW-EB3): glnE (A8G014)
- Shewanella woodyi (strain ATCC 51908 / MS32): glnE (B1KE36)
- Shigella boydii serotype 18 (strain CDC 3083-94 / BS512): glnE (B2U1F8)
- Shigella boydii serotype 4 (strain Sb227): glnE (Q31WY2)
- Shigella dysenteriae serotype 1 (strain Sd197): glnE (Q32BR1)
- Shigella flexneri: glnE (Q7UBI7)
- Shigella sonnei (strain Ss046): glnE (Q3YXI9)
- Stenotrophomonas maltophilia (strain K279a): glnE (B2FKU9)
- Stenotrophomonas maltophilia (strain R551-3): glnE (B4SHL3)
- Streptomyces avermitilis (strain ATCC 31267 / DSM 46492 / JCM 5070 / NBRC 14893 / NCIMB 12804 / NRRL 8165 / MA-4680): glnE (Q81ZW1)
- Streptomyces coelicolor (strain ATCC BAA-471 / A3(2) / M145): glnE (Q8CK02)
- Thioalkalivibrio sulfidiphilus (strain HL-EbGR7): glnE (B8GL43)
- Vibrio cholerae serotype O1 (strain ATCC 39315 / El Tor Inaba N16961): glnE (Q9KPD4)
- Vibrio parahaemolyticus serotype O3:K6 (strain RIMD 2210633): glnE (Q87SK0)
- Vibrio vulnificus (strain CMCP6): glnE (Q8DEH6)
- Vibrio vulnificus (strain YJ016): glnE (Q7MNY4)
- Xanthobacter versatilis: glnE (A7IL55)
- Xanthomonas campestris pv. campestris (strain 8004): glnE (Q4UZ80)
- Xanthomonas campestris pv. campestris (strain ATCC 33913 / DSM 3586 / NCPPB 528 / LMG 568 / P 25): glnE (Q8P4V7)
- Xanthomonas campestris pv. campestris (strain B100): glnE (B0RN79)
- Xanthomonas citri pv. citri (strain 306): glnE (Q8PPY3)
- Xanthomonas oryzae pv. oryzae (strain MAFF 311018): glnE (Q2NY41)
- Yersinia enterocolitica serotype O:8 / biotype 1B (strain NCTC 13174 / 8081): glnE (A1JQV7)
- Yersinia pestis: glnE (Q8ZI61)
- Yersinia pestis (strain Pestoides F): glnE (A4THT8)
- Yersinia pestis bv. Antiqua (strain Angola): glnE (A9R7D6)
- Yersinia pestis bv. Antiqua (strain Antiqua): glnE (Q1C373)
- Yersinia pestis bv. Antiqua (strain Nepal516): glnE (Q1CMD5)
- Yersinia pseudotuberculosis serotype I (strain IP32953): glnE (Q665V2)
- Yersinia pseudotuberculosis serotype IB (strain PB1/+): glnE (B2K2H5)
- Yersinia pseudotuberculosis serotype O:1b (strain IP 31758): glnE (A7FE78)
- Yersinia pseudotuberculosis serotype O:3 (strain YPIII): glnE (B1JM25)
